PIK3CD: pathway-derived functional interactions
Reactome functional interaction network. Organism: Homo sapiens.

PIK3CD is acted on by [activation, same complex, shared input] ICOS.
PIK3CD is acted on by [activation] ICOSLG, IL1RAP, IL1RL1, IL33, IRAK1, IRAK4, MYD88, TRAF6.
PIK3CD is acted on by [catalysis] KRAS, NRAS.
PIK3CD is acted on by [expression control] NFKB1.
PIK3CD is functionally linked, without direction, to [same complex, shared input] ARTN, CBL, CD19, CD28, CD80, CD86, CDH5, CSF1, CSF1R, CSF2, CSF2RA, CSF2RB, CTNNB1, EPO, EPOR, FLT4, FYN, GAB1, GAB2, GAB3, GDNF, GFRA1, GFRA2, GFRA3, GFRA4, GRAP2, GRB2, HCK, IL2, IL2RA, IL2RB, IL2RG, IL3, IL34, IL3RA, IL5, IL5RA, INPP5D, INPPL1, IRS2, JAK1, JAK2, JAK3, KDR, LCK, LYN, NRTN, PECAM1, PIK3AP1, PLCG2, PSPN, PTPN11, RET, SHC1, SRC, STAT1, STAT3, THOC5, VAV1, YES1, YWHAZ.
PIK3CD is functionally linked, without direction, to [same complex] PIK3R1, PIK3R2, PIK3R3.